Pathway figure: Neuroprotective Function of High Glycolytic Activity in Astrocytes: Common Roles in Stroke and Neurodegenerative Diseases
Paper: Neuroprotective Function of High Glycolytic Activity in Astrocytes: Common Roles in Stroke and Neurodegenerative Diseases. Shinichi Takahashi. Int J Mol Sci. 2021 Jun;22(12):6568. PMC8234992, F3

Caption: Possible interaction between astrocytes and dopaminergic nerve terminals. The optimal dopamine concentration is maintained in the striatum by the 2–4-Hz pace-making activity of dopaminergic neurons in the substantia nigra. However, this constant activity can elicit mitochondrial overload during oxidative metabolism, leading to the increased production of reactive oxygen species (ROSs). The reduced form of glutathione (GSH) plays an important role in eliminating ROSs. The synthesis of glutathione requires glutamine (Gln)/glutamate (Glu), which is supplied by astrocytes, as well as cysteine (Cys) and glycine (Gly), which are also derived from GSH released from astrocytes. Thus, neuronal GSH synthesis is largely dependent on astrocytes. After dopamine is released from the presynaptic terminals of dopaminergic neurons, it is taken up by Na+-dependent dopamine transporter (DAT) expressed in presynaptic neurons. However, the astrocytes that surround the synapses also seem to take up dopamine via two astrocytic Na+-dependent monoamine transporters: norepinephrine transporter (NET) and serotonin transporter (SERT). Increases in the intracellular Na+ concentration ([Na+]i) activate Na+, K+-ATPase, thereby enhancing glycolytic metabolism (aerobic glycolysis) in astrocytes. The increased lactate/pyruvate, end-products of glycolysis, then fuel the neuronal tricarboxylic acid (TCA) cycle as energy substrates. In astrocytes, the pentose-phosphate pathway (PPP), a shunt pathway of glycolysis, is co-activated; this process facilitates the conversion of NADP+ to NADPH. NADPH is necessary for glutathione reductase to eliminate ROSs, since glutathione peroxidase requires the reduced form of GSH converted from the oxidized form of glutathione (GSSG), which is dependent on NADPH. GSH released from astrocytes also plays an important role in diminishing dopamine-derived ROSs, since dopamine produces dopamine quinone and ROSs via auto-oxidation in the extracellular space. A rate-limiting enzyme of the PPP, glucose 6-phosphate (G6P) dehydrogenase, is regulated transcriptionally by the Kelch-like enoyl-CoA hydratase-associated protein 1 (Keap1)/nuclear factor erythroid 2 p45 subunit-related factor 2 (Nrf2) system, which is a master regulator of the anti-oxygen stress response. The pharmacological activation of the Keap1/Nrf2 system is expected to enhance astrocytic protective mechanisms against ROSs, leading to a novel therapeutic strategy for the treatment of Parkinson’s disease.
